Pcdhgb4
Organism: Mus musculus

Receptors in cell-cell communication lists:
Pcdhgb4: listed by CellChatDB v2, ConnectomeDB2025; PCDH signalling; cell-cell contact; PMID 35253643, 32694982, 25171406